Tcrb (MGI:MGI:98578)
GO-CAM causal activity model. Organism: Mus musculus.

Annotated activities:
- Tcrb acts causally upstream of or within positive regulation of calcium-mediated signaling [PMID 9208839]
- Tcrb acts causally upstream of or within T cell receptor signaling pathway (occurs in T cell) [PMID 9208839]
- Tcrb acts causally upstream of or within cellular response to parathyroid hormone stimulus [PMID 19723499]
- Tcrb acts causally upstream of or within positive regulation of ossification [PMID 19723499]
- Tcrb acts causally upstream of or within positive regulation of peptidyl-tyrosine phosphorylation [PMID 9208839]
- Tcrb acts causally upstream of or within positive regulation of T cell activation [PMID 7538697]
- Tcrb has peptide binding [PMID 8612131]
- Tcrb has protein binding [PMID 21606376]
Other statements:
- Tcrb (located in external side of plasma membrane (part of CD4-positive, alpha-beta T cell)) [PMID 16301745]
- Tcrb (located in external side of plasma membrane (part of T cell)) [PMID 15294943]
- Tcrb (located in external side of plasma membrane (part of T cell; part of thymus)) [PMID 8788039]
- Tcrb (located in external side of plasma membrane (part of spleen; part of T cell)) [PMID 8788039]
- Tcrb (located in external side of plasma membrane) [PMID 23034280]
- Tcrb (located in immunological synapse) [PMID 23793062]
- Tcrb (part of alpha-beta T cell receptor complex (part of T cell)) [PMID 9208839]
- Tcrb (part of alpha-beta T cell receptor complex (part of alpha-beta T cell)) [PMID 9064344]